Reaction: 3.015 NADH (MNXM10) + 2.852 CO2 (MNXM13) + 35.115 ADP (MNXM40333) + 13.135 NADP(+) (MNXM5) + 2.097 CoA (MNXM727276) + 33.475 phosphate (MNXM9) = BIOMASS + 2.097 acetyl-CoA (MNXM1104266) + 0.4281 L-alanine (MNXM1105732) + 0.712 beta-D-glucose 6-phosphate (MNXM1105856) + 0.3271 L-leucine (MNXM1106761) + 0.096 L-histidine (MNXM1107769) + 0.0932 L-asparagine (MNXM1107821) + 0.2059 L-proline (MNXM114) + 0.1184 L-lysine (MNXM1364268) + 0.1728 L-aspartate (MNXM1364497) + 1.236 2-oxoglutarate (MNXM1368744) + 0.2134 L-threonine (MNXM142) + 0.255 L-valine (MNXM199) + 2.994 pyruvate (MNXM23) + 0.2297 glycine (MNXM29) + 0.1458 L-glutamine (MNXM37) + 35.115 ATP (MNXM3) + 1.785 oxaloacetate (MNXM46) + 1.241 (2R)-3-phosphoglycerate (MNXM727604) + 0.106 L-isoleucine (MNXM728337) + 8.066 NH4(+) (MNXM729302) + 0.3193 L-serine (MNXM737787) + 0.0672 L-cysteine (MNXM738068) + 13.135 NADPH (MNXM738702) + 0.0804 L-methionine (MNXM738804) + 0.2557 L-arginine (MNXM739527) + 0.642 phosphoenolpyruvate (MNXM73) + 0.2134 L-glutamate (MNXM741173) + 0.0565 ergosterol (MNXM741449) + 0.1049 L-phenylalanine (MNXM741664) + 3.015 NAD(+) (MNXM8) + 32.205 H2O (WATER)
Not balanced or not checked.
Compounds:
- NADH (MNXM10; chebi:57945), C21H27N7O14P2, charge -2, SMILES NC(=O)C1=CN([C@@H]2O[C@H](COP(=O)([O-])OP(=O)([O-])OC[C@H]3O[C@@H](N4C=NC5=C4N=CN=C5N)[C@H](O)[C@@H]3O)[C@@H](O)[C@H]2O)C=CC1
- CO2 (MNXM13; chebi:16526), CO2, charge 0, SMILES O=C=O
- ADP (MNXM40333; chebi:456216), C10H12N5O10P2, charge -3, SMILES NC1=NC=NC2=C1N=CN2[C@@H]1O[C@H](COP(=O)([O-])OP(=O)([O-])[O-])[C@@H](O)[C@H]1O
- NADP(+) (MNXM5; chebi:58349), C21H25N7O17P3, charge -3, SMILES NC(=O)C1=CC=C[N+]([C@@H]2O[C@H](COP(=O)([O-])OP(=O)([O-])OC[C@H]3O[C@@H](N4C=NC5=C4N=CN=C5N)[C@H](OP(=O)([O-])[O-])[C@@H]3O)[C@@H](O)[C@H]2O)=C1
- CoA (MNXM727276; chebi:57287), C21H32N7O16P3S, charge -4, SMILES CC(C)(COP(=O)([O-])OP(=O)([O-])OC[C@H]1O[C@@H](N2C=NC3=C2N=CN=C3N)[C@H](O)[C@@H]1OP(=O)([O-])[O-])[C@@H](O)C(=O)NCCC(=O)NCCS
- phosphate (MNXM9; chebi:43474), HO4P, charge -2, SMILES [H]OP(=O)([O-])[O-]
- BIOMASS (BIOMASS; mnx:BIOMASS)
- acetyl-CoA (MNXM1104266; chebi:57288), C23H34N7O17P3S, charge -4, SMILES CC(=O)SCCNC(=O)CCNC(=O)[C@H](O)C(C)(C)COP(=O)([O-])OP(=O)([O-])OC[C@H]1O[C@@H](N2C=NC3=C2N=CN=C3N)[C@H](O)[C@@H]1OP(=O)([O-])[O-]
- L-alanine (MNXM1105732; chebi:57972), C3H7NO2, charge 0, SMILES C[C@H]([NH3+])C(=O)[O-]
- beta-D-glucose 6-phosphate (MNXM1105856; chebi:58247), C6H11O9P, charge -2, SMILES O=P([O-])([O-])OC[C@H]1O[C@@H](O)[C@H](O)[C@@H](O)[C@@H]1O
- L-leucine (MNXM1106761; chebi:57427), C6H13NO2, charge 0, SMILES CC(C)C[C@H]([NH3+])C(=O)[O-]
- L-histidine (MNXM1107769; chebi:57595), C6H9N3O2, charge 0, SMILES [NH3+][C@@H](CC1=CNC=N1)C(=O)[O-]
- L-asparagine (MNXM1107821; chebi:58048), C4H8N2O3, charge 0, SMILES NC(=O)C[C@H]([NH3+])C(=O)[O-]
- L-proline (MNXM114; chebi:60039), C5H9NO2, charge 0, SMILES O=C([O-])[C@@H]1CCC[NH2+]1
- L-lysine (MNXM1364268; chebi:32551), C6H15N2O2, charge 1, SMILES [NH3+]CCCC[C@H]([NH3+])C(=O)[O-]
- L-aspartate (MNXM1364497; chebi:29991), C4H6NO4, charge -1, SMILES [NH3+][C@@H](CC(=O)[O-])C(=O)[O-]
- 2-oxoglutarate (MNXM1368744; chebi:16810), C5H4O5, charge -2, SMILES O=C([O-])CCC(=O)C(=O)[O-]
- L-threonine (MNXM142; chebi:57926), C4H9NO3, charge 0, SMILES C[C@@H](O)[C@H]([NH3+])C(=O)[O-]
- L-valine (MNXM199; chebi:57762), C5H11NO2, charge 0, SMILES CC(C)[C@H]([NH3+])C(=O)[O-]
- pyruvate (MNXM23; chebi:15361), C3H3O3, charge -1, SMILES CC(=O)C(=O)[O-]
- glycine (MNXM29; chebi:57305), C2H5NO2, charge 0, SMILES [NH3+]CC(=O)[O-]
- L-glutamine (MNXM37; chebi:58359), C5H10N2O3, charge 0, SMILES NC(=O)CC[C@H]([NH3+])C(=O)[O-]
- ATP (MNXM3; chebi:30616), C10H12N5O13P3, charge -4, SMILES NC1=NC=NC2=C1N=CN2[C@@H]1O[C@H](COP(=O)([O-])OP(=O)([O-])OP(=O)([O-])[O-])[C@@H](O)[C@H]1O
- oxaloacetate (MNXM46; chebi:16452), C4H2O5, charge -2, SMILES O=C([O-])CC(=O)C(=O)[O-]
- (2R)-3-phosphoglycerate (MNXM727604; chebi:58272), C3H4O7P, charge -3, SMILES O=C([O-])[C@H](O)COP(=O)([O-])[O-]
- L-isoleucine (MNXM728337; chebi:58045), C6H13NO2, charge 0, SMILES CC[C@H](C)[C@H]([NH3+])C(=O)[O-]
- NH4(+) (MNXM729302; chebi:28938), H4N, charge 1, SMILES [H][N+]([H])([H])[H]
- L-serine (MNXM737787; chebi:33384), C3H7NO3, charge 0, SMILES [NH3+][C@@H](CO)C(=O)[O-]
- L-cysteine (MNXM738068; chebi:35235), C3H7NO2S, charge 0, SMILES [NH3+][C@@H](CS)C(=O)[O-]
- NADPH (MNXM738702; chebi:57783), C21H26N7O17P3, charge -4, SMILES NC(=O)C1=CN([C@@H]2O[C@H](COP(=O)([O-])OP(=O)([O-])OC[C@H]3O[C@@H](N4C=NC5=C4N=CN=C5N)[C@H](OP(=O)([O-])[O-])[C@@H]3O)[C@@H](O)[C@H]2O)C=CC1
- L-methionine (MNXM738804; chebi:57844), C5H11NO2S, charge 0, SMILES CSCC[C@H]([NH3+])C(=O)[O-]
- L-arginine (MNXM739527; chebi:32682), C6H15N4O2, charge 1, SMILES NC(=[NH2+])NCCC[C@H]([NH3+])C(=O)[O-]
- phosphoenolpyruvate (MNXM73; chebi:58702), C3H2O6P, charge -3, SMILES C=C(OP(=O)([O-])[O-])C(=O)[O-]
- L-glutamate (MNXM741173; chebi:29985), C5H8NO4, charge -1, SMILES [NH3+][C@@H](CCC(=O)[O-])C(=O)[O-]
- ergosterol (MNXM741449; chebi:16933), C28H44O, charge 0, SMILES CC(C)[C@@H](C)/C=C/[C@@H](C)[C@H]1CC[C@H]2C3=CC=C4C[C@@H](O)CC[C@]4(C)[C@H]3CC[C@]12C
- L-phenylalanine (MNXM741664; chebi:58095), C9H11NO2, charge 0, SMILES [NH3+][C@@H](CC1=CC=CC=C1)C(=O)[O-]
- NAD(+) (MNXM8; chebi:57540), C21H26N7O14P2, charge -1, SMILES NC(=O)C1=CC=C[N+]([C@@H]2O[C@H](COP(=O)([O-])OP(=O)([O-])OC[C@H]3O[C@@H](N4C=NC5=C4N=CN=C5N)[C@H](O)[C@@H]3O)[C@@H](O)[C@H]2O)=C1
- H2O (WATER; mnx:WATER), H2O, charge 0, SMILES [H]O[H]

The same reaction in each source database:
- BiGG: 35.115 ADP C10H12N5O10P2 + 2.852 CO2 CO2 + 2.097 Coenzyme A + 32.205 H+ + 3.015 Nicotinamide adenine dinucleotide - reduced + 13.135 Nicotinamide adenine dinucleotide phosphate + 33.475 Phosphate = BIOMASS + 1.241 3-Phospho-D-glycerate + 2.097 Acetyl-CoA + 1.236 2-Oxoglutarate + 0.4281 L-Alanine + 0.2557 L-Arginine + 0.0932 L-Asparagine + 0.1728 L-Aspartate + 35.115 ATP C10H12N5O13P3 + 0.0672 L-Cysteine + 0.1458 L-Glutamine + 0.2134 L-Glutamate + 0.2297 Glycine + 32.205 H2O H2O + 0.096 L-Histidine + 0.106 L-Isoleucine + 0.3271 L-Leucine + 0.1184 L-Lysine + 0.0804 L-Methionine + 3.015 Nicotinamide adenine dinucleotide + 13.135 Nicotinamide adenine dinucleotide phosphate - reduced + 8.066 Ammonium + 1.785 Oxaloacetate + 0.642 Phosphoenolpyruvate + 0.1049 L-Phenylalanine + 0.2059 L-Proline + 2.994 Pyruvate + 0.3193 L-Serine + 0.2134 L-Threonine + 0.255 L-Valine + 0.0565 Ergosterol C28H44O + 0.712 Beta D glucose 6 phosphate C6H11O9P

Names: BIOMASS trypo

Source identifiers: BiGG BIOMASS_trypo
MetaNetX MNXR154909
